Alox5ap (MGI:MGI:107505)
Organism: Mus musculus
Type: Gene Ontology causal activity model

Annotated activities:
- Alox5ap acts causally upstream of or within leukotriene biosynthetic process [mutant phenotype: PMID 9091580]
- Alox5ap acts causally upstream of or within leukotriene production involved in inflammatory response [mutant phenotype: PMID 10779800]
- Alox5ap has protein binding; input Alox5 [physical interaction: PMID 19075240]
Other statements:
- Alox5ap (located in nucleus) [direct assay: PMID 19075240]